Pathway: L-tryptophan degradation via pyruvate pathway
Organism: Escherichia coli O8 (strain IAI1)

Class: Amino-acid degradation

Sub-pathway: indole and pyruvate from L-tryptophan
Step 1 of 1: Tryptophanase, gene tnaA (ECIAI1_3887), UniProt B7M560, EC 4.1.99.1
  L-tryptophan + H2O = indole + pyruvate + NH4(+) [RHEA:19553]
  Cofactors: pyridoxal 5'-phosphate
  Evidence for the pathway: by sequence model
